Reaction: ATP + 1-Amino-1-deoxy-scyllo-inositol <-> ADP + 1-Amino-1-deoxy-scyllo-inositol 4-phosphate (SABIO-RK)